Organism: Shouchella clausii (strain KSM-K16) (Alkalihalobacillus clausii)

Sub-pathway: isopentenyl diphosphate from 1-deoxy-D-xylulose 5-phosphate
Step 1 of 6: 1-deoxy-D-xylulose 5-phosphate reductoisomerase, gene dxr (ABC2236), UniProt Q5WFT4, EC 1.1.1.267
  1-deoxy-D-xylulose 5-phosphate + NADPH + H(+) => 2-C-methyl-D-erythritol 4-phosphate + NADP(+) [RHEA:13717]
  Cofactors: Mg(2+), Mn(2+)
  Function: Catalyzes the NADPH-dependent rearrangement and reduction of 1-deoxy-D-xylulose-5-phosphate (DXP) to 2-C-methyl-D-erythritol 4-phosphate (MEP).
  Evidence for the pathway: by sequence model
Step 2 of 6: 2-C-methyl-D-erythritol 4-phosphate cytidylyltransferase, gene ispD (ABC0125), UniProt Q5WLT7, EC 2.7.7.60
  2-C-methyl-D-erythritol 4-phosphate + CTP + H(+) = 4-CDP-2-C-methyl-D-erythritol + diphosphate [RHEA:13429]
  Function: Catalyzes the formation of 4-diphosphocytidyl-2-C-methyl-D-erythritol from CTP and 2-C-methyl-D-erythritol 4-phosphate (MEP).
  Evidence for the pathway: by sequence model
Step 3 of 6: 4-diphosphocytidyl-2-C-methyl-D-erythritol kinase, gene ispE (ABC0074), UniProt Q5WLV8, EC 2.7.1.148
  4-CDP-2-C-methyl-D-erythritol + ATP = 4-CDP-2-C-methyl-D-erythritol 2-phosphate + ADP + H(+) [RHEA:18437]
  Function: Catalyzes the phosphorylation of the position 2 hydroxy group of 4-diphosphocytidyl-2C-methyl-D-erythritol.
  Evidence for the pathway: by sequence model
Step 4 of 6: 2-C-methyl-D-erythritol 2,4-cyclodiphosphate synthase, gene ispF (ABC0126), UniProt Q5WLT6, EC 4.6.1.12
  4-CDP-2-C-methyl-D-erythritol 2-phosphate = 2-C-methyl-D-erythritol 2,4-cyclic diphosphate + CMP [RHEA:23864]
  Cofactors: a divalent metal cation
  Function: Involved in the biosynthesis of isopentenyl diphosphate (IPP) and dimethylallyl diphosphate (DMAPP), two major building blocks of isoprenoid compounds. Catalyzes the conversion of 4-diphosphocytidyl-2-C-methyl-D-erythritol 2-phosphate (CDP-ME2P) to 2-C-methyl-D-erythritol 2,4-cyclodiphosphate (ME-CPP) with a corresponding release of cytidine 5-monophosphate (CMP).
  Evidence for the pathway: by sequence model
Step 5 of 6: 4-hydroxy-3-methylbut-2-en-1-yl diphosphate synthase (flavodoxin), gene ispG (ABC1708), UniProt Q5WHB2, EC 1.17.7.3
  (2E)-4-hydroxy-3-methylbut-2-enyl diphosphate + oxidized [flavodoxin] + H2O + 2 H(+) = 2-C-methyl-D-erythritol 2,4-cyclic diphosphate + reduced [flavodoxin] [RHEA:43604]
  Cofactors: [4Fe-4S] cluster
  Evidence for the pathway: by sequence model
Step 6 of 6: 4-hydroxy-3-methylbut-2-enyl diphosphate reductase, gene ispH (ABC1694), UniProt Q5WHC6, EC 1.17.7.4
  isopentenyl diphosphate + 2 oxidized [2Fe-2S]-[ferredoxin] + H2O = (2E)-4-hydroxy-3-methylbut-2-enyl diphosphate + 2 reduced [2Fe-2S]-[ferredoxin] + 2 H(+) [RHEA:24488]
  dimethylallyl diphosphate + 2 oxidized [2Fe-2S]-[ferredoxin] + H2O = (2E)-4-hydroxy-3-methylbut-2-enyl diphosphate + 2 reduced [2Fe-2S]-[ferredoxin] + 2 H(+) [RHEA:24825]
  Cofactors: [4Fe-4S] cluster
  Function: Catalyzes the conversion of 1-hydroxy-2-methyl-2-(E)-butenyl 4-diphosphate (HMBPP) into a mixture of isopentenyl diphosphate (IPP) and dimethylallyl diphosphate (DMAPP). Acts in the terminal step of the DOXP/MEP pathway for isoprenoid precursor biosynthesis.
  Evidence for the pathway: by sequence model

Pathway: isopentenyl diphosphate biosynthesis via DXP pathway (isoprenoid biosynthesis) in Shouchella clausii (strain KSM-K16) (Alkalihalobacillus clausii).
